ZNF674
Organism: Homo sapiens
Identifier: Q2M3X9
Protein name: Zinc finger protein 674

Regulation collected from pathway and interaction resources:
- AR (Androgen receptor) regulates transcription of ZNF674 [HTRIdb; PMID 20610535]

Intercellular roles and location: intracellular